Kim2021 - Development of a Genome-Scale Metabolic Model and Phenome Analysis of the Probiotic Escherichia coli Strain Nissle 1917 (BioModels BIOMD0000001062): Transport reactions (part 7 of 9)
Organism: Escherichia coli
924 reactions and 476 genes.
The model assigns no subsystems; reactions are grouped by the KEGG pathway of their KEGG reaction, so a group may be only a fragment of its pathway.

reaction | equation | compartment | EC | gene rule | PMID
GSNt3pp: Guanosine transport out via proton antiport (periplasm) | Guanosine [cytosol] + H+ [periplasm] -> Guanosine [periplasm] + H+ [cytosol] | several | - | nepI [ECOLIN_RS21125] | -
SBTtex: D-sorbitol transport via diffusion (extracellular to periplasm) | D-Sorbitol [extracellular space] <-> D-Sorbitol [periplasm] | several | - | phoE [ECOLIN_RS01820] or ompF [ECOLIN_RS04920] or ompN [ECOLIN_RS08090] or ompC [ECOLIN_RS12935] | -
SBTptspp: D-sorbitol transport via PEP:Pyr PTS (periplasm) | D-Sorbitol [periplasm] + Phosphoenolpyruvate [cytosol] -> Pyruvate [cytosol] + D-Sorbitol 6-phosphate [cytosol] | several | - | ptsI [ECOLIN_RS13880] and srlB [ECOLIN_RS15085] and srlE [ECOLIN_RS15080] and srlA [ECOLIN_RS15075] and ptsH [ECOLIN_RS13875] | -
FORtex: Formate transport via diffusion (extracellular to periplasm) | Formate [extracellular space] <-> Formate [periplasm] | several | - | phoE [ECOLIN_RS01820] or ompF [ECOLIN_RS04920] or ompN [ECOLIN_RS08090] or ompC [ECOLIN_RS12935] | -
FORt2pp: Formate transport via proton symport (uptake only, periplasm) | Formate [periplasm] + H+ [periplasm] -> Formate [cytosol] + H+ [cytosol] | several | - | focA [ECOLIN_RS04790] | -
FORtppi: Formate transport via diffusion (cytoplasm to periplasm) | Formate [cytosol] -> Formate [periplasm] | several | - | focA [ECOLIN_RS04790] | -
FDH4pp: Formate dehydrogenase (quinone-8) (periplasm) | Formate [periplasm] + 2 H+ [cytosol] + Ubiquinone-8 [cytosol] -> CO2 [periplasm] + H+ [periplasm] + Ubiquinol-8 [cytosol] | several | - | fdoH [ECOLIN_RS22445] and fdoG [ECOLIN_RS22450] and fdoI [ECOLIN_RS22440] | -
HG2t3pp: Mercury (Hg+2) transport out via proton antiport (periplasm) | H+ [periplasm] + Mercury charged 2 [cytosol] -> H+ [cytosol] + Mercury charged 2 [periplasm] | several | - | fieF [ECOLIN_RS22550] | -
CYTBO3_4pp: Cytochrome oxidase bo3 (ubiquinol-8: 4 protons) (periplasm) | 4 H+ [cytosol] + 0.5 O2 [cytosol] + Ubiquinol-8 [cytosol] -> H2O [cytosol] + 4 H+ [periplasm] + Ubiquinone-8 [cytosol] | several | - | cyoA [ECOLIN_RS02595] and cyoB [ECOLIN_RS02590] and cyoD [ECOLIN_RS02580] and cyoC [ECOLIN_RS02585] | -
UDCPPtppi: Undecaprenyl phosphate transport (cytoplasm to periplasm) | Undecaprenyl phosphate [periplasm] -> Undecaprenyl phosphate [cytosol] | several | - | - | -
MPTG: Murein polymerizing transglycosylase | 2 Undecaprenyl-diphospho-N-acetylmuramoyl-(N-acetylglucosamine)-L-ala-D-glu-meso-2,6-diaminopimeloyl-D-ala-D-ala [cytosol] -> Two linked disacharide pentapeptide murein units (uncrosslinked, middle of chain) [periplasm] + 2 H+ [cytosol] + 2 Undecaprenyl diphosphate [cytosol] | several | - | (murJ [ECOLIN_RS06195] and ftsW [ECOLIN_RS00475] and mtgA [ECOLIN_RS18455]) or (mrcA [ECOLIN_RS19395] and murJ [ECOLIN_RS06195] and ftsW [ECOLIN_RS00475]) or (pbpC [ECOLIN_RS14310] and murJ [ECOLIN_RS06195] and ftsW [ECOLIN_RS00475]) or (mrcB [ECOLIN_RS00835] and murJ [ECOLIN_RS06195] and ftsW [ECOLIN_RS00475]) | -
MPTG2: Murein polymerizing transglycosylase 2 (three linked units) | Two linked disacharide pentapeptide murein units (uncrosslinked, middle of chain) [periplasm] + Undecaprenyl-diphospho-N-acetylmuramoyl-(N-acetylglucosamine)-L-ala-D-glu-meso-2,6-diaminopimeloyl-D-ala-D-ala [cytosol] -> Three linked disacharide pentapeptide murein units (uncrosslinked, middle of chain) [periplasm] + H+ [cytosol] + Undecaprenyl diphosphate [cytosol] | several | - | (mrcB [ECOLIN_RS00835] and murJ [ECOLIN_RS06195] and ftsW [ECOLIN_RS00475]) or (murJ [ECOLIN_RS06195] and ftsW [ECOLIN_RS00475] and mtgA [ECOLIN_RS18455]) or (mrcA [ECOLIN_RS19395] and murJ [ECOLIN_RS06195] and ftsW [ECOLIN_RS00475]) or (pbpC [ECOLIN_RS14310] and murJ [ECOLIN_RS06195] and ftsW [ECOLIN_RS00475]) | -
NAt3pp: Sodium transport out via proton antiport (cytoplasm to periplasm) | H+ [periplasm] + Sodium [cytosol] -> H+ [cytosol] + Sodium [periplasm] | several | - | mdfA [ECOLIN_RS04475] or chaA [ECOLIN_RS07350] | -
MINOHPtexi: Myo-inositol phosphate transport via diffusion (extracellular to periplasm) | Myo-Inositol hexakisphosphate [extracellular space] -> Myo-Inositol hexakisphosphate [periplasm] | several | - | - | -
K2L4Aabcpp: KDO(2)-lipid IV A transport via ABC system (periplasm) | ATP [cytosol] + H2O [cytosol] + KDO(2)-lipid IV(A) [cytosol] -> KDO(2)-lipid IV(A) [periplasm] + ADP [cytosol] + H+ [cytosol] + Phosphate [cytosol] | several | - | msbA [ECOLIN_RS04840] | -
K2L4Aabctex: KDO(2)-lipid IV A transport via ABC system (periplasm to extracellular) | ATP [cytosol] + H2O [cytosol] + KDO(2)-lipid IV(A) [periplasm] -> KDO(2)-lipid IV(A) [extracellular space] + ADP [cytosol] + H+ [cytosol] + Phosphate [cytosol] | several | - | lptG [ECOLIN_RS24705] and lptF [ECOLIN_RS24700] and lptC [ECOLIN_RS18410] and lptB [ECOLIN_RS18420] and lptA [ECOLIN_RS18415] and lptD [ECOLIN_RS00300] and lptE [ECOLIN_RS03490] | -
AKGtex: Alpha-ketoglutarate transport via diffusion (extracellular to periplasm) | 2-Oxoglutarate [extracellular space] <-> 2-Oxoglutarate [periplasm] | several | - | phoE [ECOLIN_RS01820] or ompF [ECOLIN_RS04920] or ompN [ECOLIN_RS08090] or ompC [ECOLIN_RS12935] | -
AKGt2rpp: 2-oxoglutarate reversible transport via symport (periplasm) | 2-Oxoglutarate [periplasm] + H+ [periplasm] <-> 2-Oxoglutarate [cytosol] + H+ [cytosol] | several | - | kgtP [ECOLIN_RS14640] | -
ALLTNtex: Allantoin transport via diffusion (extracellular to periplasm) | Allantoin [extracellular space] <-> Allantoin [periplasm] | several | - | phoE [ECOLIN_RS01820] or ompF [ECOLIN_RS04920] or ompN [ECOLIN_RS08090] or ompC [ECOLIN_RS12935] | -
ALLTNt2rpp: Allantoin transport in via proton symport (periplasm) | Allantoin [periplasm] + H+ [periplasm] <-> Allantoin [cytosol] + H+ [cytosol] | several | - | allW [ECOLIN_RS02970] | -
ASNtex: L-asparagine transport via diffusion (extracellular to periplasm) | L-Asparagine [extracellular space] <-> L-Asparagine [periplasm] | several | - | phoE [ECOLIN_RS01820] or ompF [ECOLIN_RS04920] or ompN [ECOLIN_RS08090] or ompC [ECOLIN_RS12935] | -
ASNt2rpp: L-asparagine reversible transport via proton symport (periplasm) | L-Asparagine [periplasm] + H+ [periplasm] <-> L-Asparagine [cytosol] + H+ [cytosol] | several | - | ansP [ECOLIN_RS08365] | -
ASNabcpp: L-asparagine transport via ABC system (periplasm) | L-Asparagine [periplasm] + ATP [cytosol] + H2O [cytosol] -> ADP [cytosol] + L-Asparagine [cytosol] + H+ [cytosol] + Phosphate [cytosol] | several | - | - | -
COLIPAabcpp: Core oligosaccharide lipid A transport via ABC system (periplasm) | Core oligosaccharide lipid A [cytosol] + ATP [cytosol] + H2O [cytosol] -> ADP [cytosol] + Core oligosaccharide lipid A [periplasm] + H+ [cytosol] + Phosphate [cytosol] | several | - | msbA [ECOLIN_RS04840] | -
COLIPAabctex: Core oligosaccharide lipid A transport via ABC system (periplasm to extracellular) | ATP [cytosol] + Core oligosaccharide lipid A [periplasm] + H2O [cytosol] -> ADP [cytosol] + Core oligosaccharide lipid A [extracellular space] + H+ [cytosol] + Phosphate [cytosol] | several | - | lptE [ECOLIN_RS03490] and lptA [ECOLIN_RS18415] and lptG [ECOLIN_RS24705] and lptB [ECOLIN_RS18420] and lptC [ECOLIN_RS18410] and lptD [ECOLIN_RS00300] and lptF [ECOLIN_RS24700] | -
PPALtpp: Propanal transport via channel (periplasm) | Propanal [cytosol] <-> Propanal [periplasm] | several | - | - | -
PPALtex: Propanal transport via diffusion (extracellular to periplasm) | Propanal [extracellular space] <-> Propanal [periplasm] | several | - | phoE [ECOLIN_RS01820] or ompF [ECOLIN_RS04920] or ompN [ECOLIN_RS08090] or ompC [ECOLIN_RS12935] | -
CA2tex: Calcium (Ca+2) transport via diffusion (extracellular to periplasm) | Calcium [extracellular space] <-> Calcium [periplasm] | several | 3.6.3.8 | phoE [ECOLIN_RS01820] or ompF [ECOLIN_RS04920] or ompN [ECOLIN_RS08090] or ompC [ECOLIN_RS12935] | -
CAt6pp: Calcium / sodium antiporter (1:1) | Calcium [cytosol] + Sodium [periplasm] <-> Calcium [periplasm] + Sodium [cytosol] | several | - | yrbG [ECOLIN_RS18395] | -
12PPDRtex: (R)-Propane-1,2-diol transport via diffusion (extracellular to periplasm) | (R)-Propane-1,2-diol [extracellular space] <-> (R)-Propane-1,2-diol [periplasm] | several | - | phoE [ECOLIN_RS01820] or ompF [ECOLIN_RS04920] or ompN [ECOLIN_RS08090] or ompC [ECOLIN_RS12935] | -
12PPDRtpp: (R)-Propane-1,2-diol facilitated transport (periplasm) | (R)-Propane-1,2-diol [periplasm] <-> (R)-Propane-1,2-diol [cytosol] | several | - | - | -
PROGLYtex: L-Prolinylglycine transport via diffusion (extracellular to periplasm) | L-Prolinylglycine [extracellular space] <-> L-Prolinylglycine [periplasm] | several | - | phoE [ECOLIN_RS01820] or ompF [ECOLIN_RS04920] or ompN [ECOLIN_RS08090] or ompC [ECOLIN_RS12935] | -
PROGLYabcpp: L-Prolinylglycine (Pro-Gly) transport via ABC system (periplasm) | L-Prolinylglycine [periplasm] + ATP [cytosol] + H2O [cytosol] -> ADP [cytosol] + H+ [cytosol] + Phosphate [cytosol] + L-Prolinylglycine [cytosol] | several | - | dppA [ECOLIN_RS20280] and dppC [ECOLIN_RS20265] and dppF [ECOLIN_RS20255] and dppD [ECOLIN_RS20260] and dppB [ECOLIN_RS20270] | -
F6Ptex: Fructose 6-phosphate transport via diffusion (extracellular to periplasm) | D-Fructose 6-phosphate [extracellular space] <-> D-Fructose 6-phosphate [periplasm] | several | - | phoE [ECOLIN_RS01820] or ompF [ECOLIN_RS04920] or ompN [ECOLIN_RS08090] or ompC [ECOLIN_RS12935] | -
F6Pt6_2pp: Fructose-6-phosphate transport via phosphate antiport (periplasm) | D-Fructose 6-phosphate [periplasm] + 2 Phosphate [cytosol] -> D-Fructose 6-phosphate [cytosol] + 2 Phosphate [periplasm] | several | - | uhpT [ECOLIN_RS21145] | -
GAMAN6Ptex: D-glucosamine 6-phosphate transport via diffusion (extracellular to periplasm) | D-Glucosamine 6-phosphate [extracellular space] <-> D-Glucosamine 6-phosphate [periplasm] | several | - | phoE [ECOLIN_RS01820] or ompF [ECOLIN_RS04920] or ompN [ECOLIN_RS08090] or ompC [ECOLIN_RS12935] | -
GAM6Pt6_2pp: D-Glucosamine 6-phosphate transport via phosphate antiport (periplasm) | D-Glucosamine 6-phosphate [periplasm] + 2 Phosphate [cytosol] -> D-Glucosamine 6-phosphate [cytosol] + 2 Phosphate [periplasm] | several | - | uhpT [ECOLIN_RS21145] | -
PE141abcpp: Phosphatidylethanolamine transport via ABC system (n-C14:1, periplasm) | ATP [cytosol] + H2O [cytosol] + Phosphatidylethanolamine (ditetradec-7-enoyl, n-C14:1) [cytosol] -> ADP [cytosol] + H+ [cytosol] + Phosphatidylethanolamine (ditetradec-7-enoyl, n-C14:1) [periplasm] + Phosphate [cytosol] | several | - | msbA [ECOLIN_RS04840] | -
PE160abcpp: Phosphatidylethanolamine transport via ABC system (n-C16:0, periplasm) | ATP [cytosol] + H2O [cytosol] + Phosphatidylethanolamine (dihexadecanoyl, n-C16:0) [cytosol] -> ADP [cytosol] + H+ [cytosol] + Phosphatidylethanolamine (dihexadecanoyl, n-C16:0) [periplasm] + Phosphate [cytosol] | several | - | msbA [ECOLIN_RS04840] | -
PE161abcpp: Phosphatidylethanolamine transport via ABC system (n-C16:1, periplasm) | ATP [cytosol] + H2O [cytosol] + Phosphatidylethanolamine (dihexadec-9enoyl, n-C16:1) [cytosol] -> ADP [cytosol] + H+ [cytosol] + Phosphatidylethanolamine (dihexadec-9enoyl, n-C16:1) [periplasm] + Phosphate [cytosol] | several | - | msbA [ECOLIN_RS04840] | -
PG140abcpp: Phosphatidylglycerol transport via ABC system (n-C14:0, periplasm) | ATP [cytosol] + H2O [cytosol] + Phosphatidylglycerol (ditetradecanoyl, n-C14:0) [cytosol] -> ADP [cytosol] + H+ [cytosol] + Phosphatidylglycerol (ditetradecanoyl, n-C14:0) [periplasm] + Phosphate [cytosol] | several | - | msbA [ECOLIN_RS04840] | -
PG141abcpp: Phosphatidylglycerol transport via ABC system (n-C14:1, periplasm) | ATP [cytosol] + H2O [cytosol] + Phosphatidylglycerol (ditetradec-7-enoyl, n-C14:1) [cytosol] -> ADP [cytosol] + H+ [cytosol] + Phosphatidylglycerol (ditetradec-7-enoyl, n-C14:1) [periplasm] + Phosphate [cytosol] | several | - | msbA [ECOLIN_RS04840] | -
12DGR140tipp: 1,2 diacylglycerol transport via flipping (periplasm to cytoplasm, n-C14:0) | 1,2-Diacyl-sn-glycerol (ditetradecanoyl, n-C14:0) [periplasm] -> 1,2-Diacyl-sn-glycerol (ditetradecanoyl, n-C14:0) [cytosol] | several | - | - | -
PG180abcpp: Phosphatidylglycerol transport via ABC system (n-C18:0, periplasm) | ATP [cytosol] + H2O [cytosol] + Phosphatidylglycerol (dioctadecanoyl, n-C18:0) [cytosol] -> ADP [cytosol] + H+ [cytosol] + Phosphatidylglycerol (dioctadecanoyl, n-C18:0) [periplasm] + Phosphate [cytosol] | several | - | msbA [ECOLIN_RS04840] | -
12DGR160tipp: 1,2 diacylglycerol transport via flipping (periplasm to cytoplasm, n-C16:0) | 1,2-Diacyl-sn-glycerol (dihexadecanoyl, n-C16:0) [periplasm] -> 1,2-Diacyl-sn-glycerol (dihexadecanoyl, n-C16:0) [cytosol] | several | - | - | -
PG181abcpp: Phosphatidylglycerol transport via ABC system (n-C18:1, periplasm) | ATP [cytosol] + H2O [cytosol] + Phosphatidylglycerol (dioctadec-11-enoyl, n-C18:1) [cytosol] -> ADP [cytosol] + H+ [cytosol] + Phosphatidylglycerol (dioctadec-11-enoyl, n-C18:1) [periplasm] + Phosphate [cytosol] | several | - | msbA [ECOLIN_RS04840] | -
PGP141abcpp: Phosphatidylglycerophosphate transport via ABC system (n-C14:1, periplasm) | ATP [cytosol] + H2O [cytosol] + Phosphatidylglycerophosphate (ditetradec-7-enoyl, n-C14:1) [cytosol] -> ADP [cytosol] + H+ [cytosol] + Phosphatidylglycerophosphate (ditetradec-7-enoyl, n-C14:1) [periplasm] + Phosphate [cytosol] | several | - | msbA [ECOLIN_RS04840] | -
PGP160abcpp: Phosphatidylglycerophosphate transport via ABC system (n-C16:0, periplasm) | ATP [cytosol] + H2O [cytosol] + Phosphatidylglycerophosphate (dihexadecanoyl, n-C16:0) [cytosol] -> ADP [cytosol] + H+ [cytosol] + Phosphatidylglycerophosphate (dihexadecanoyl, n-C16:0) [periplasm] + Phosphate [cytosol] | several | - | msbA [ECOLIN_RS04840] | -
12DGR180tipp: 1,2 diacylglycerol transport via flipping (periplasm to cytoplasm, n-C18:0) | 1,2-Diacyl-sn-glycerol (dioctadecanoyl, n-C18:0) [periplasm] -> 1,2-Diacyl-sn-glycerol (dioctadecanoyl, n-C18:0) [cytosol] | several | - | - | -
PGP180abcpp: Phosphatidylglycerophosphate transport via ABC system (n-C18:0, periplasm) | ATP [cytosol] + H2O [cytosol] + Phosphatidylglycerophosphate (dioctadecanoyl, n-C18:0) [cytosol] -> ADP [cytosol] + H+ [cytosol] + Phosphatidylglycerophosphate (dioctadecanoyl, n-C18:0) [periplasm] + Phosphate [cytosol] | several | - | msbA [ECOLIN_RS04840] | -
PA140abcpp: Phosphatidate transport via ABC system (n-C14:0, periplasm) | ATP [cytosol] + H2O [cytosol] + 1,2-ditetradecanoyl-sn-glycerol 3-phosphate [cytosol] -> ADP [cytosol] + H+ [cytosol] + 1,2-ditetradecanoyl-sn-glycerol 3-phosphate [periplasm] + Phosphate [cytosol] | several | - | msbA [ECOLIN_RS04840] | -
12DGR120tipp: 1,2 diacylglycerol transport via flipping (periplasm to cytoplasm, n-C12:0) | 1,2-Diacyl-sn-glycerol (didodecanoyl, n-C12:0) [periplasm] -> 1,2-Diacyl-sn-glycerol (didodecanoyl, n-C12:0) [cytosol] | several | - | - | -
PG120abcpp: Phosphatidylglycerol transport via ABC system (n-C12:0, periplasm) | ATP [cytosol] + H2O [cytosol] + Phosphatidylglycerol (didodecanoyl, n-C12:0) [cytosol] -> ADP [cytosol] + H+ [cytosol] + Phosphatidylglycerol (didodecanoyl, n-C12:0) [periplasm] + Phosphate [cytosol] | several | - | msbA [ECOLIN_RS04840] | -
PE140abcpp: Phosphatidylethanolamine transport via ABC system (n-C14:0, periplasm) | ATP [cytosol] + H2O [cytosol] + Phosphatidylethanolamine (ditetradecanoyl, n-C14:0) [cytosol] -> ADP [cytosol] + H+ [cytosol] + Phosphatidylethanolamine (ditetradecanoyl, n-C14:0) [periplasm] + Phosphate [cytosol] | several | - | msbA [ECOLIN_RS04840] | -
2AGPE140tipp: 2-Acyl-sn-glycero-3-phosphoethanolamine (n-C14:0) transporter via facilitated diffusion (periplasm) | 2-Acyl-sn-glycero-3-phosphoethanolamine (n-C14:0) [periplasm] -> 2-Acyl-sn-glycero-3-phosphoethanolamine (n-C14:0) [cytosol] | several | - | lplT [ECOLIN_RS15915] | -
2AGPE160tipp: 2-Acyl-sn-glycero-3-phosphoethanolamine (n-C16:0) transporter via facilitated diffusion (periplasm) | 2-Acyl-sn-glycero-3-phosphoethanolamine (n-C16:0) [periplasm] -> 2-Acyl-sn-glycero-3-phosphoethanolamine (n-C16:0) [cytosol] | several | - | lplT [ECOLIN_RS15915] | -
2AGPE180tipp: 2-Acyl-sn-glycero-3-phosphoethanolamine (n-C18:0) transporter via facilitated diffusion (periplasm) | 2-Acyl-sn-glycero-3-phosphoethanolamine (n-C18:0) [periplasm] -> 2-Acyl-sn-glycero-3-phosphoethanolamine (n-C18:0) [cytosol] | several | - | lplT [ECOLIN_RS15915] | -
2AGPE141tipp: 2-Acyl-sn-glycero-3-phosphoethanolamine (n-C14:1) transporter via facilitated diffusion (periplasm) | 2-Acyl-sn-glycero-3-phosphoethanolamine (n-C14:1) [periplasm] -> 2-Acyl-sn-glycero-3-phosphoethanolamine (n-C14:1) [cytosol] | several | - | lplT [ECOLIN_RS15915] | -
2AGPE161tipp: 2-Acyl-sn-glycero-3-phosphoethanolamine (n-C16:1) transporter via facilitated diffusion (periplasm) | 2-Acyl-sn-glycero-3-phosphoethanolamine (n-C16:1) [periplasm] -> 2-Acyl-sn-glycero-3-phosphoethanolamine (n-C16:1) [cytosol] | several | - | lplT [ECOLIN_RS15915] | -
2AGPA161tipp: 2-Acyl-sn-glycero-3-phosphatidate (n-C16:1) transporter via facilitated diffusion (periplasm) | 2-hexadec-9-enoyl-sn-glycerol 3-phosphate [periplasm] -> 2-hexadec-9-enoyl-sn-glycerol 3-phosphate [cytosol] | several | - | lplT [ECOLIN_RS15915] | -
2AGPA181tipp: 2-Acyl-sn-glycero-3-phosphatidate (n-C18:1) transporter via facilitated diffusion (periplasm) | 2-octadec-11-enoyl-sn-glycerol 3-phosphate [periplasm] -> 2-octadec-11-enoyl-sn-glycerol 3-phosphate [cytosol] | several | - | lplT [ECOLIN_RS15915] | -
2AGPG120tipp: 2-Acyl-sn-glycero-3-phosphoglycerol (n-C12:0) transporter via facilitated diffusion (periplasm) | 2-Acyl-sn-glycero-3-phosphoglycerol (n-C12:0) [periplasm] -> 2-Acyl-sn-glycero-3-phosphoglycerol (n-C12:0) [cytosol] | several | - | lplT [ECOLIN_RS15915] | -
PA141abcpp: Phosphatidate transport via ABC system (n-C14:1, periplasm) | ATP [cytosol] + H2O [cytosol] + 1,2-ditetradec-7-enoyl-sn-glycerol 3-phosphate [cytosol] -> ADP [cytosol] + H+ [cytosol] + 1,2-ditetradec-7-enoyl-sn-glycerol 3-phosphate [periplasm] + Phosphate [cytosol] | several | - | msbA [ECOLIN_RS04840] | -
PA161abcpp: Phosphatidate transport via ABC system (n-C16:1, periplasm) | ATP [cytosol] + H2O [cytosol] + 1,2-dihexadec-9-enoyl-sn-glycerol 3-phosphate [cytosol] -> ADP [cytosol] + H+ [cytosol] + 1,2-dihexadec-9-enoyl-sn-glycerol 3-phosphate [periplasm] + Phosphate [cytosol] | several | - | msbA [ECOLIN_RS04840] | -
PA180abcpp: Phosphatidate transport via ABC system (n-C18:0, periplasm) | ATP [cytosol] + H2O [cytosol] + 1,2-dioctadecanoyl-sn-glycerol 3-phosphate [cytosol] -> ADP [cytosol] + H+ [cytosol] + 1,2-dioctadecanoyl-sn-glycerol 3-phosphate [periplasm] + Phosphate [cytosol] | several | - | msbA [ECOLIN_RS04840] | -
PE120abcpp: Phosphatidylethanolamine transport via ABC system (n-C12:0, periplasm) | ATP [cytosol] + H2O [cytosol] + Phosphatidylethanolamine (didodecanoyl, n-C12:0) [cytosol] -> ADP [cytosol] + H+ [cytosol] + Phosphatidylethanolamine (didodecanoyl, n-C12:0) [periplasm] + Phosphate [cytosol] | several | - | msbA [ECOLIN_RS04840] | -
PE180abcpp: Phosphatidylethanolamine transport via ABC system (n-C18:0, periplasm) | ATP [cytosol] + H2O [cytosol] + Phosphatidylethanolamine (dioctadecanoyl, n-C18:0) [cytosol] -> ADP [cytosol] + H+ [cytosol] + Phosphatidylethanolamine (dioctadecanoyl, n-C18:0) [periplasm] + Phosphate [cytosol] | several | - | msbA [ECOLIN_RS04840] | -
CGLYtex: L-Cysteinylglycine transport via diffusion (extracellular to periplasm) | Cys Gly [extracellular space] <-> Cys Gly [periplasm] | several | - | phoE [ECOLIN_RS01820] or ompF [ECOLIN_RS04920] or ompN [ECOLIN_RS08090] or ompC [ECOLIN_RS12935] | -
CGLYabcpp: L-Cysteinylglycine (Cys-Gly) transport via ABC system (periplasm) | ATP [cytosol] + Cys Gly [periplasm] + H2O [cytosol] -> ADP [cytosol] + Cys Gly [cytosol] + H+ [cytosol] + Phosphate [cytosol] | several | - | dppA [ECOLIN_RS20280] and dppC [ECOLIN_RS20265] and dppB [ECOLIN_RS20270] and dppF [ECOLIN_RS20255] and dppD [ECOLIN_RS20260] | -
GTHOXtex: Glutathione (ox) transport via diffusion (extracellular to periplasm) | Oxidized glutathione [extracellular space] <-> Oxidized glutathione [periplasm] | several | - | phoE [ECOLIN_RS01820] or ompF [ECOLIN_RS04920] or ompN [ECOLIN_RS08090] or ompC [ECOLIN_RS12935] | -
DSBAO1: DsbA protein reoxidation reaction (aerobic) | Periplasmic protein disulfide isomerase I (reduced) [periplasm] + Ubiquinone-8 [cytosol] -> Periplasmic protein disulfide isomerase I (oxidized) [periplasm] + Ubiquinol-8 [cytosol] | several | - | dsbB [ECOLIN_RS07165] and dsbA [ECOLIN_RS22250] | -
TDSR1: Thiol:disulfide reductase (DsbC) | Protein disulfide isomerase II (oxidized) [periplasm] + Fused thiol:disulfide interchange protein (reduced) [cytosol] -> Protein disulfide isomerase II (reduced) [periplasm] + Fused thiol:disulfide interchange protein (oxidized) [cytosol] | several | - | dsbC [ECOLIN_RS16120] and dsbD [ECOLIN_RS24030] | -
2AGPE181tipp: 2-Acyl-sn-glycero-3-phosphoethanolamine (n-C18:1) transporter via facilitated diffusion (periplasm) | 2-Acyl-sn-glycero-3-phosphoethanolamine (n-C18:1) [periplasm] -> 2-Acyl-sn-glycero-3-phosphoethanolamine (n-C18:1) [cytosol] | several | - | lplT [ECOLIN_RS15915] | -
2AGPA140tipp: 2-Acyl-sn-glycero-3-phosphatidate (n-C14:0) transporter via facilitated diffusion (periplasm) | 2-tetradecanoyl-sn-glycerol 3-phosphate [periplasm] -> 2-tetradecanoyl-sn-glycerol 3-phosphate [cytosol] | several | - | lplT [ECOLIN_RS15915] | -
2AGPA160tipp: 2-Acyl-sn-glycero-3-phosphatidate (n-C16:0) transporter via facilitated diffusion (periplasm) | 2-hexadecanoyl-sn-glycerol 3-phosphate [periplasm] -> 2-hexadecanoyl-sn-glycerol 3-phosphate [cytosol] | several | - | lplT [ECOLIN_RS15915] | -
2AGPA180tipp: 2-Acyl-sn-glycero-3-phosphatidate (n-C18:0) transporter via facilitated diffusion (periplasm) | 2-octadecanoyl-sn-glycerol 3-phosphate [periplasm] -> 2-octadecanoyl-sn-glycerol 3-phosphate [cytosol] | several | - | lplT [ECOLIN_RS15915] | -
2AGPA141tipp: 2-Acyl-sn-glycero-3-phosphatidate (n-C14:1) transporter via facilitated diffusion (periplasm) | 2-tetradec-7-enoyl-sn-glycerol 3-phosphate [periplasm] -> 2-tetradec-7-enoyl-sn-glycerol 3-phosphate [cytosol] | several | - | lplT [ECOLIN_RS15915] | -
PE181abcpp: Phosphatidylethanolamine transport via ABC system (n-C18:1, periplasm) | ATP [cytosol] + H2O [cytosol] + Phosphatidylethanolamine (dioctadec-11-enoyl, n-C18:1) [cytosol] -> ADP [cytosol] + H+ [cytosol] + Phosphatidylethanolamine (dioctadec-11-enoyl, n-C18:1) [periplasm] + Phosphate [cytosol] | several | - | msbA [ECOLIN_RS04840] | -
12DGR161tipp: 1,2 diacylglycerol transport via flipping (periplasm to cytoplasm, n-C16:1) | 1,2-Diacyl-sn-glycerol (dihexadec-9-enoyl, n-C16:1) [periplasm] -> 1,2-Diacyl-sn-glycerol (dihexadec-9-enoyl, n-C16:1) [cytosol] | several | - | - | -
12DGR181tipp: 1,2 diacylglycerol transport via flipping (periplasm to cytoplasm, n-C18:1) | 1,2-Diacyl-sn-glycerol (dioctadec-11-enoyl, n-C18:1) [periplasm] -> 1,2-Diacyl-sn-glycerol (dioctadec-11-enoyl, n-C18:1) [cytosol] | several | - | - | -
TDSR2: Thiol:disulfide reductase (DsbG) | Fused thiol:disulfide interchange protein (reduced) [cytosol] + Periplasmic disulfide isomerase/thiol-disulphide oxidase (oxidized) [periplasm] -> Fused thiol:disulfide interchange protein (oxidized) [cytosol] + Periplasmic disulfide isomerase/thiol-disulphide oxidase (reduced) [periplasm] | several | - | dsbG [ECOLIN_RS03315] and dsbD [ECOLIN_RS24030] | -
GTHRDtex: Glutathione transport via diffusion (extracellular to periplasm) | Reduced glutathione [extracellular space] <-> Reduced glutathione [periplasm] | several | - | phoE [ECOLIN_RS01820] or ompF [ECOLIN_RS04920] or ompN [ECOLIN_RS08090] or ompC [ECOLIN_RS12935] | -
GTHRDabcpp: Reduced glutathione via ABC system (periplasm) | Reduced glutathione [periplasm] + ATP [cytosol] + H2O [cytosol] -> ADP [cytosol] + Reduced glutathione [cytosol] + H+ [cytosol] + Phosphate [cytosol] | several | - | gsiC [ECOLIN_RS04420] and gsiB [ECOLIN_RS04415] and gsiA [ECOLIN_RS04410] and gsiD [ECOLIN_RS04425] | -
GTHRDabc2pp: Glutathione export via ABC system (cytoplasm to periplasm) | ATP [cytosol] + Reduced glutathione [cytosol] + H2O [cytosol] -> ADP [cytosol] + Reduced glutathione [periplasm] + H+ [cytosol] + Phosphate [cytosol] | several | - | cydC [ECOLIN_RS04715] and cydD [ECOLIN_RS04720] | -
NADH16pp: NADH dehydrogenase (ubiquinone-8 & 3 protons) (periplasm) | 4 H+ [cytosol] + NADH [cytosol] + Ubiquinone-8 [cytosol] -> 3 H+ [periplasm] + NAD+ [cytosol] + Ubiquinol-8 [cytosol] | several | 1.6.5.3 | nuoK [ECOLIN_RS13240] and nuoM [ECOLIN_RS13230] and nuoF [ECOLIN_RS13265] and nuoH [ECOLIN_RS13255] and nuoL [ECOLIN_RS13235] and nuoA [ECOLIN_RS13285] and nuoN [ECOLIN_RS13225] and nuoB [ECOLIN_RS13280] and nuoG [ECOLIN_RS13260] and nuoI [ECOLIN_RS13250] and nuoC [ECOLIN_RS13275] and nuoJ [ECOLIN_RS13245] and nuoE [ECOLIN_RS13270] | -
GALCTNLtex: L-galactonate transport via diffusion (extracellular to periplasm) | L-Galactonate [extracellular space] <-> L-Galactonate [periplasm] | several | - | ompC [ECOLIN_RS12935] or ompN [ECOLIN_RS08090] or ompF [ECOLIN_RS04920] or phoE [ECOLIN_RS01820] | -
GALCTNLt2pp: L-galactonate transport via proton symport (periplasm) | L-Galactonate [periplasm] + H+ [periplasm] -> L-Galactonate [cytosol] + H+ [cytosol] | several | - | lgoT [ECOLIN_RS25005] | - Closed in the default model.
CA2t3pp: Calcium (Ca+2) transport out via proton antiport (periplasm) | Calcium [cytosol] + H+ [periplasm] -> Calcium [periplasm] + H+ [cytosol] | several | - | chaA [ECOLIN_RS07350] | -
MALDtex: D-Malate transport via diffusion (extracellular to periplasm) | D-Malate [extracellular space] <-> D-Malate [periplasm] | several | - | ompN [ECOLIN_RS08090] or ompC [ECOLIN_RS12935] or phoE [ECOLIN_RS01820] or ompF [ECOLIN_RS04920] | -
MALDt2_2pp: D-Malate transport via proton symport (2 H) (periplasm) | 2 H+ [periplasm] + D-Malate [periplasm] -> D-Malate [cytosol] + 2 H+ [cytosol] | several | - | dctA [ECOLIN_RS20180] | -
OROTtex: Orotate transport via diffusion (extracellular to periplasm) | Orotate [extracellular space] <-> Orotate [periplasm] | several | - | ompN [ECOLIN_RS08090] or ompF [ECOLIN_RS04920] or ompC [ECOLIN_RS12935] or phoE [ECOLIN_RS01820] | -
OROTt2_2pp: Orotate transport via proton symport (2 H) (periplasm) | 2 H+ [periplasm] + Orotate [periplasm] -> 2 H+ [cytosol] + Orotate [cytosol] | several | - | dctA [ECOLIN_RS20180] | -
5DGLCNtex: 5-Dehydro-D-gluconate transport via diffusion (extracellular to periplasm) | 5-Dehydro-D-gluconate [extracellular space] <-> 5-Dehydro-D-gluconate [periplasm] | several | - | ompN [ECOLIN_RS08090] or phoE [ECOLIN_RS01820] or ompF [ECOLIN_RS04920] or ompC [ECOLIN_RS12935] | -
TUNGStex: Tungstate transport via diffusion (extracellular to periplasm) | Tungstate [extracellular space] <-> Tungstate [periplasm] | several | - | ompF [ECOLIN_RS04920] or ompC [ECOLIN_RS12935] or ompN [ECOLIN_RS08090] or phoE [ECOLIN_RS01820] | -